Selenocysteinyl-tRNA(Sec) biosynthesis in Borrelia garinii subsp. bavariensis (strain ATCC BAA-2496 / DSM 23469 / PBi) (Borreliella bavariensis)

Class: Aminoacyl-tRNA biosynthesis

Sub-pathway: L-seryl-tRNA(Sec) from L-serine and tRNA(Sec)
Step 1 of 1: Serine--tRNA ligase, gene serS (BG0229), UniProt Q662D8, EC 6.1.1.11
  tRNA(Ser) + L-serine + ATP = L-seryl-tRNA(Ser) + AMP + diphosphate + H(+) [RHEA:12292]
  tRNA(Sec) + L-serine + ATP = L-seryl-tRNA(Sec) + AMP + diphosphate + H(+) [RHEA:42580]
  Location: Cytoplasm
  Function: Catalyzes the attachment of serine to tRNA(Ser). Is also able to aminoacylate tRNA(Sec) with serine, to form the misacylated tRNA L-seryl-tRNA(Sec), which will be further converted into selenocysteinyl-tRNA(Sec).
  Evidence for the pathway: by sequence model
